Transferred to 1.14.16.5
EC 1.14.99.17
Class: Oxidoreductases > Acting on paired donors, with incorporation or reduction of molecular oxygen > Miscellaneous

Comment:
Transferred entry: glyceryl-ether monooxygenase. Now EC 1.14.16.5, glyceryl-ether monooxygenase

History:
EC 1.14.99.17 created 1972, deleted 1976
